MNXR133381: aldehyde dehydrogenase [NAD(P)+]

Reaction: hexanoate + 2 H(+) + NADPH = NADP(+) + hexanal + H2O
Mass and charge balanced.
EC numbers: 1.2.1.3 (aldehyde dehydrogenase (NAD(+))); 1.2.1.5 (aldehyde dehydrogenase [NAD(P)(+)])

The same reaction in each source database:
- Rhea 59908: hexanal + NADP(+) + H2O = hexanoate + NADPH + 2 H(+)
- SABIO-RK 7336: H2O + NADP+ + Hexanal = H+ + NADPH + Hexanoate
- ModelSEED rxn36648 (aldehyde dehydrogenase [NAD(P)+]; ALDEHYDE-DEHYDROGENASE-NADORNOP+-RXN.c.metaexp.HEXANAL_HEXANOATE_NADP_NADPH; ALDH; aldehyde:NAD(P)+ oxidoreductase): H2O + NADP + hexanal = NADPH + 2 H+ + Hexanoate
